A compound

## Properties
Formula: C5H8ClN5
Exact mass: 173.0468
Mol weight: 173.60

## Reactions
2 Atrazine + Oxygen <=> 2 this compound + 2 Acetone (R05564, EC 1.14.15.-)
2 this compound + Oxygen <=> 2 Deisopropyldeethylatrazine + 2 Acetaldehyde (R05567, EC 1.14.15.-)
this compound + H2O <=> Deisopropylhydroxyatrazine + Hydrochloric acid (R05572, EC 3.8.1.-)

## Pathways
Atrazine degradation (map00791)
Microbial metabolism in diverse environments (map01120)

This compound is Deisopropylatrazine.
KEGG compound C06556

## Cross-references
CAS: 1007-28-9
PubChem: 8785
ChEBI: 27399
NIKKAJI: J1.756F
